Palmitoyl-ACP (cpd15277) in ModelSEED biochemistry

formula C27H51N2O8PRS, charge -2, mass 595.0; SMILES *[NH2+][C@@H](COP(=O)([O-])OCC(C)(C)[C@@H](O)C(=O)NCCC(=O)NCCSC(=O)CCCCCCCCCCCCCCC)C(*)=O

Synonyms: 16:0-ACP; O-(S-hexadecanoylpantetheine-4'-phosphoryl)-L-serine residue; O-(S-hexadecanoylpantetheine-4'-phosphoryl)-L-serine(1-) residue; O-(S-palmitoylpantetheine-4'-phosphoryl)-L-serine(1-) residue; Palmitoyl-ACP (n-C16:0ACP); Palmitoyl-ACP-n-C16-0ACP; Palmitoyl-ACPs; Palmitoyl-PKS2

MetaCyc Palmitoyl-ACPs, Palmitoyl-PKS2; ChEBI 78483; BiGG palmACP

Formed in:
- ATP + Palmitate + ACP <=> PPi + AMP + H+ + Palmitoyl-ACP (rxn08016, EC 6.2.1.20)
- NADH + H+ + (2E)-Hexadecenoyl-[acp] <=> NAD + Palmitoyl-ACP (rxn08392, EC 1.3.1.9)
- NADPH + H+ + (2E)-Hexadecenoyl-[acp] <=> NADP + Palmitoyl-ACP (rxn08393, EC 1.3.1.10, 1.3.1.39)
- 2 NADPH + H+ + Myristoyl-ACP + Malonyl-acyl-carrierprotein- <=> H2O + 2 NADP + CO2 + ACP + Palmitoyl-ACP (rxn09432)
- Palmitoyl-ACP [outside] <=> Palmitoyl-ACP [inside] (rxn09760)
- 14 NADPH + 13 H+ + Acetoacetyl-ACP + 6 Malonyl-acyl-carrierprotein- <=> 7 H2O + 14 NADP + 6 CO2 + 6 ACP + Palmitoyl-ACP (rxn10099)
Consumed in:
- Malonyl-acyl-carrierprotein- + Palmitoyl-ACP <=> CO2 + ACP + 3-Oxooctadecanoyl-[acyl-carrier protein] (rxn08001, EC 2.3.1.41)
- H+ + Palmitoyl-ACP + 1-hexadecanoyl-sn-glycerol 3-phosphate <=> ACP + 1,2-dihexadecanoyl-sn-glycerol 3-phosphate (rxn08086, EC 2.3.1.51)
- H2O + Palmitoyl-ACP <=> Palmitate + ACP (rxn08436, EC 3.1.2.14)
- 2 H+ + Glycerol-3-phosphate + Palmitoyl-ACP <=> ACP + 1-hexadecanoyl-sn-glycerol 3-phosphate (rxn08549, EC 2.3.1.15)
- 4 NADPH + 2 O2 + 4 H+ + Malonyl-acyl-carrierprotein- + Palmitoyl-ACP <=> 5 H2O + 4 NADP + CO2 + ACP + Octadecynoyl-ACP (rxn09425)
- 3 NADPH + O2 + 3 H+ + Malonyl-acyl-carrierprotein- + Palmitoyl-ACP <=> 3 H2O + 3 NADP + CO2 + ACP + Octadecenoyl-ACP (rxn09426)
- 2 NADPH + 2 H+ + Malonyl-acyl-carrierprotein- + Palmitoyl-ACP <=> H2O + 2 NADP + CO2 + ACP + Octadecanoyl-ACP (rxn09428)
- Glycerol-3-phosphate + 0.04 Myristoyl-ACP + Octadecenoyl-ACP + 0.14 Hexadecenoyl-ACP + 0.72 Palmitoyl-ACP + 0.1 Tetradecenoyl-ACP <=> 1,2-diacyl-sn-glycerol 3-phosphate + 2 ACP (rxn10109)
- NADPH + H+ + Malonyl-acyl-carrierprotein- + Palmitoyl-ACP <=> NADP + CO2 + ACP + R-3-Hydroxyoctadecanoyl-acyl-carrierprotein- (rxn10994)
- Glycerol-3-phosphate + 0.25 Octadecenoyl-ACP + 0.38 Hexadecenoyl-ACP + 0.02 Octadecanoyl-ACP + 0.13 Palmitoyl-ACP + 0.13 Iso-C17:0 ACP + 0.07 Iso-C13:0 ACP + 0.12 Iso-C14:0 ACP + 0.33 iso-C15:0 ACP + 0.15 Iso-C16:0 ACP + 0.03 heptadecanoyl-ACP (n-C17:0ACP) + 0.25 heptadecenoyl ACP (C17:1ACP) + 0.02 pentadecanoyl-ACP (n-C15:0ACP) + 0.12 pentadecenoyl-ACP (C15:1ACP) <=> 1,2-diacyl-sn-glycerol 3-phosphate + 2 ACP (rxn13736)
- 0.5 Glycerol-3-phosphate + 0.13 Hexadecenoyl-ACP + 0.03 Octadecanoyl-ACP + 0.33 Palmitoyl-ACP + 0.51 trans-octadec-2-enoyl-[acyl-carrier protein] <=> 0.01 1,2-diacyl-sn-glycerol 3-phosphate + ACP (rxn13785)
- NAD + Palmitoyl-ACP <=> NADH + H+ + Hexadecenoyl-ACP (rxn13838)
- H+ + Malonyl-acyl-carrierprotein- + Palmitoyl-ACP <=> CO2 + ACP + 3-Oxostearoyl-[acp] (rxn13851)
- Palmitoyl-ACP + Donor-H2 <=> Acceptor + Palmitoleoyl-ACPs (rxn21017, EC 1.14.99.-)
- 4 H+ + Malonyl-CoA + Palmitoyl-ACP <=> CoA + 2 CO2 + ACP + 1-heptadecene (rxn23512, EC 2.3.1.-)
- Palmitoyl-ACP <=> 3 H+ + Delta6-hexadecenoyl-ACPs (rxn24882, EC 1.14.99.-)
- O2 + Palmitoyl-ACP + Donor-H2 <=> 2 H2O + Acceptor + Palmitoleoyl-ACPs (rxn24883, EC 1.14.99.-)
- O2 + Palmitoyl-ACP + Donor-H2 <=> 2 H2O + Acceptor + Delta4-hexadecenoyl-ACPs (rxn24885, EC 1.14.99.-)
- 2 H+ + Malonyl-CoA + Palmitoyl-ACP <=> CoA + CO2 + 3-Oxostearoyl-[acp] (rxn25716, EC 2.3.1.41)
- H+ + 1-Palmitoylglycerol 3-phosphate + Palmitoyl-ACP <=> ACP + dipalmitoyl phosphatidate (rxn26444, EC 2.3.1.51)
- H+ + 1-Acyl-sn-glycerol 3-phosphate + Palmitoyl-ACP <=> ACP + 1-(9Z-octadecenoyl)-2-hexadecanoyl-sn-glycero-3-phosphate (rxn28973, EC 2.3.1.51)
- Glycerol-3-phosphate + 0.08 Hexadecenoyl-ACP + 0.04 Octadecanoyl-ACP + 0.06 Octadecynoyl-ACP + 1.38 Palmitoyl-ACP + 0.26 Myristoyl-ACPs + 0.06 cis-octadec-11-enoyl-[acyl-carrier protein] + 0.12 Octadecatetraenoyl-ACP (n-C18:4ACP) <=> 2 ACP + 0.02 Phosphatidate (S. typhimurium) (rxn30511)
- 4 NADPH + O2 + Oxidizedferredoxin + Palmitoyl-ACP <=> 2 H2O + 4 NADP + 2 H+ + Reducedferredoxin + Hexadecenoyl-ACP (rxn34706)
- Palmitoyl-ACP + 1-octadec-11-enoyl-sn-glycerol 3-phosphate <=> ACP + 1-(11Z)-octadecenoyl,2-hexadecanoyl-sn-glycerol 3-phosphate (rxn34850)
- Palmitoyl-ACP + 1-octadec-9-enoyl-sn-glycerol 3-phosphate <=> ACP + 1-(9Z)-octadecenoyl,2-hexadecanoyl-sn-glycerol 3-phosphate (rxn34852)
- O2 + H+ + Palmitoyl-ACP + 2 Reduced-ferredoxins <=> 2 H2O + Delta6-hexadecenoyl-ACPs + 2 Oxidized-ferredoxins (rxn40632, EC 1.14.19.26)
- H+ + Palmitoyl-ACP + 1-octadecanoyl-sn-glycerol 3-phosphate <=> ACP + 1-stearoyl-2-palmitoyl-sn-glycerol 3-phosphate (rxn40835)
- CoA + H+ + Palmitoyl-ACP <=> Palmitoyl-CoA + ACP (rxn41020)
- H+ + Glycerol-3-phosphate + Palmitoyl-ACP <=> 1-Palmitoylglycerol 3-phosphate + ACP (rxn41994)
- O2 + 3 H+ + Palmitoyl-ACP + 2 Reduced-ferredoxins <=> 2 H2O + 2 Oxidized-ferredoxins + Palmitoleoyl-ACPs (rxn42955)
- 15 NADPH + 23 H+ + 8 D-methylmalonyl-CoA + Palmitoyl-ACP <=> 7 H2O + 15 NADP + 8 CoA + 8 CO2 + C40-hydroxyphthioceranyl-PKS2 (rxn43705, EC 2.3.1.ct)
- 13 NADPH + 20 H+ + 7 D-methylmalonyl-CoA + Palmitoyl-ACP <=> 6 H2O + 13 NADP + 7 CoA + 7 CO2 + C37-hydroxyphthioceranyl-PKS2 (rxn43893)
- 14 NADPH + 21 H+ + 7 D-methylmalonyl-CoA + Palmitoyl-ACP <=> 7 H2O + 14 NADP + 7 CoA + 7 CO2 + C37-phthioceranyl-PKS2 (rxn45922)
- O2 + H+ + Palmitoyl-ACP + 2 Reduced-ferredoxins <=> 2 H2O + Delta4-hexadecenoyl-ACPs + 2 Oxidized-ferredoxins (rxn46872)
- 16 NADPH + 24 H+ + 8 D-methylmalonyl-CoA + Palmitoyl-ACP <=> 8 H2O + 16 NADP + 8 CoA + 8 CO2 + C40-phthioceranyl-PKS2 (rxn48427)
- H+ + Palmitoyl-ACP + alpha-Kdo-(2->4)-alpha-Kdo-(2->6)-(palmitoyl)2-lipid IVA (Brucella) <=> ACP + alpha-Kdo-(2->4)-alpha-Kdo-(2->6)-lipid A (Brucella) (rxn57631)
- H+ + Palmitoyl-ACP + alpha-Kdo-(2->4)-alpha-Kdo-(2->6)-lipid IVA (P. gingivalis) <=> ACP + P. gingivalis Kdo2-lipid A (penta-acylated, bis-phosphorylated) (rxn57894)
- H+ + Palmitoyl-ACP + alpha-Kdo-(2->4)-alpha-Kdo-(2->6)-lipid IVA (Brucella) <=> ACP + alpha-Kdo-(2->4)-alpha-Kdo-(2->6)-(palmitoyl)-lipid IVA (Brucella) (rxn57967)
- H+ + Palmitoyl-ACP + alpha-Kdo-(2->4)-alpha-Kdo-(2->6)-(palmitoyl)-lipid IVA (Brucella) <=> ACP + alpha-Kdo-(2->4)-alpha-Kdo-(2->6)-(palmitoyl)2-lipid IVA (Brucella) (rxn58250)
- H+ + Malonyl-CoA + Palmitoyl-ACP + Donor-H2 <=> CoA + 2 CO2 + ACP + Acceptor + 1-heptadecene (rxn59482)
- H+ + Palmitoyl-ACP + N-(3-hydroxyhexadecanoyl)glycine <=> ACP + N-[(3-palmitoyloxy)-palmitoyl]glycine (rxn59604)